Selenocysteinyl-tRNA(Sec) biosynthesis in Geobacillus thermodenitrificans (strain NG80-2)

Class: Aminoacyl-tRNA biosynthesis

Sub-pathway: L-seryl-tRNA(Sec) from L-serine and tRNA(Sec)
Step 1 of 1: Serine--tRNA ligase, gene serS (GTNG_0013), UniProt A4IJ96, EC 6.1.1.11
  tRNA(Ser) + L-serine + ATP = L-seryl-tRNA(Ser) + AMP + diphosphate + H(+) [RHEA:12292]
  tRNA(Sec) + L-serine + ATP = L-seryl-tRNA(Sec) + AMP + diphosphate + H(+) [RHEA:42580]
  Location: Cytoplasm
  Function: Catalyzes the attachment of serine to tRNA(Ser). Is also able to aminoacylate tRNA(Sec) with serine, to form the misacylated tRNA L-seryl-tRNA(Sec), which will be further converted into selenocysteinyl-tRNA(Sec).
  Evidence for the pathway: by sequence model
